unm_tz284 (ZFIN:ZDB-GENE-070117-467)
GO-CAM causal activity model. Organism: Danio rerio.

Annotated activities:
- ZDB-GENE-070117-467 acts causally upstream of or within developmental pigmentation [PMID 9007256]